The Endoplasmic Reticulum (ER)-Plasma Membrane (PM) Junctional Competence Regulator (TMEM110) Family (TC 8.A.65)
============================================================

Transporter Classification Database family. Class 8: Accessory Factors Involved in Transport; subclass 8.A: Auxiliary transport proteins. 7 transport systems.

8.A.65.1.1  The ER-PM junctional competence regulator, TMEM110 or STIMATE of 294 aas and 5-6 TMSs (Quintana et al. 2015). STIMATE (STIM-activating enhancer, encoded by TMEM110 gene) is a positive regulator of Ca2+ influx in vertebrates. STIMATE physically interacts with STIM1 to promote STIM1 conformational switch (Jing et al. 2015).
  Example: TMEM110 or STIMATE of Homo sapiens
  Protein: STIMATE (Q86TL2) - Store-operated calcium entry regulator STIMATE - Homo sapiens (Human) - 5 TMS - Endoplasmic reticulum membrane / Multi-pass membrane protein

8.A.65.1.2  STIMATE (DUF3661) protein of 302 aas and 5 predicted TMSs.
  Example: STIMATE of Paramecium tetraurelia
  Protein: GSPATT00025380001 (A0EBH9) - Uncharacterized protein - Paramecium tetraurelia - 5 TMS

8.A.65.1.3  Uncharacterized protein of 370 aas and 5 TMSs
  Example: UP of Emericella nidulans (Aspergillus nidulans)
  Protein: ANIA_07457 (Q5AW73) - Uncharacterized protein - Emericella nidulans (strain FGSC A4 / ATCC 38163 / CBS 112.46 / NRRL 194 / M139) - 5 TMS

8.A.65.1.4  Uncharacterized protein of 200 aas and 5 putative TMSs.
  Example: UP of Eimeria maxima (Coccidian parasite)
  Protein: U6MJ66 - Uncharacterized protein - Eimeria maxima (Coccidian parasite) - 3 TMS

8.A.65.1.5  Uncharacterized protein of 282 aas and 5 putative TMSs.
  Example: UP of Chlorella variabilis (Green alga)
  Protein: CHLNCDRAFT_141033 (E1ZS05) - Putative uncharacterized protein - Chlorella variabilis (Green alga) - 5 TMS

8.A.65.1.6  Uncharacterized protein of 390 aas and 5 putative TMSs.
  Example: UP of Theileria annulata
  Protein: Q4UF74 - Genomic DNA chromosome 2 - Theileria annulata - 7 TMS

8.A.65.1.7  Uncharacterized protein of 315 aas and 5 TMSs
  Example: UP of Plasmodium yoelii
  Protein: V7PSH7 - Uncharacterized protein - Plasmodium yoelii 17X - 4 TMS